Diseases of nucleotide metabolism

Organism: Homo sapiens
Source: Reactome R-HSA-9735804

Metabolic reactions disrupted by deficiencies of ADA, APRT, HPRT1, and PNP are annotated here.

Part of: Diseases of metabolism
Contains the pathways:
- Nucleotide catabolism defects
- Nucleotide salvage defects

Members (sub-pathways included) (4): ADA, APRT, HPRT1, PNP